Automatic matches of the figure's words to Homo sapiens gene names (unchecked): LATS2, LATS1, MST1, SAV1, VGLL4
Automatic matches of the figure's words to Mus musculus gene names (unchecked): Lats2, Lats1, Mst1, Sav1, Vgll4

Caption: Hippo signaling pathway mechanism diagram
Paper: Ginsenoside Rg1 ameliorates lipopolysaccharide-induced depressive-like behaviors in mice by attenuating neuroinflammation and neuronal damage. Lan Zhang, et al. Sci Rep. 2026;16(NA). PMC13068918, F10
Pathway figure: Ginsenoside Rg1 ameliorates lipopolysaccharide-induced depressive-like behaviors in mice by attenuating neuroinflammation and neuronal damage
